Organism: Homo sapiens

Receptors in cell-cell communication lists:
1. IL2 (Interleukin-2): listed by HPMR (via LIANA); most lists have ligand and receptor the other way round
2. IL9R (Interleukin-9 receptor): listed by Cellinker (via LIANA)

Ligand: IL2RA
Protein name: Interleukin-2 receptor subunit alpha